Reaction: NADH (MNXM10) + trans-octadec-2-enoyl-[acyl-carrier protein] (MNXM728720) = a stearoyl-[acp] (MNXM6439) + NAD(+) (MNXM8)
Not balanced or not checked.

The same reaction in each source database:
- ModelSEED: NADH + 2 H+ + trans-octadec-2-enoyl-[acyl-carrier protein] = NAD + Stearoyl-[acyl-carrier protein]

Names: enoyl-[acyl-carrier-protein] reductase (NADH) (n-C18:0); R_EAR180x

Source identifiers: ModelSEED rxn34713
MetaNetX MNXR180687
